Afimkibart (USAN/INN)
KEGG drug D13220

## Properties
- Formula: C6472H10016N1744O2026S48
- Exact mass: 146120.0930
- Mol weight: 146210.46
- Type: Peptide Monoclonal antibody
- Sequence: (Heavy chain) QVQLVQSGAE VKKPGASVKV SCKASGYDFT YYGISWVRQA PGQGLEWMGW ISTYNGNTHY ARMLQGRVTM TTDTSTRTAY MELRSLRSDD TAVYYCAREN YYGSGAYRGG MDVWGQGTTV TVSSASTKGP SVFPLAPSSK STSGGTAALG CLVKDYFPEP VTVSWNSGAL TSGVHTFPAV LQSSGLYSLS SVVTVPSSSL GTQTYICNVN HKPSNTKVDK KVEPKSCDKT HTCPPCPAPE AAGAPSVFLF PPKPKDTLMI SRTPEVTCVV VDVSHEDPEV KFNWYVDGVE VHNAKTKPRE EQYNSTYRVV SVLTVLHQDW LNGKEYKCKV SNKALPAPIE KTISKAKGQP REPQVYTLPP SREEMTKNQV SLTCLVKGFY PSDIAVEWES NGQPENNYKT TPPVLDSDGS FFLYSKLTVD KSRWQQGNVF SCSVMHEALH NHYTQKSLSL SPG (Light chain) EIVLTQSPAT LSLSPGERAT LSCRASQSVS SYLAWYQQKP GQAPRLLIYD ASNRATGIPA RFSGSGSGTD FTLTISSLEP EDFAVYYCQQ RSNWPWTFGQ GTKVEIKRTV AAPSVFIFPP SDEQLKSGTA SVVCLLNNFY PREAKVQWKV DNALQSGNSQ ESVTEQDSKD STYSLSSTLT LSKADYEKHK VYACEVTHQG LSSPVTKSFN RGEC (Disulfide bridge: H22-H96, H151-H207, H227-L214, H233-H'233, H236-H'236, H268-H328, H374-H432, H'22-H'96, H'151-H'207, H'227-L'214, H'268-H'328, H'374-H'432, L23-L88, L134-L194, L'23-L'88, L'134-L'194)

## Efficacy
- Anti-inflammatory

## Targets
- TNFSF15

## Pathways of the targets
- Cytokine-cytokine receptor interaction (hsa04060)

## Classification
- Target-based classification of drugs > Signaling molecules and receptors > Cytokines > Tumor necrosis factors > TNFSF15

## Comment
- Treatment of ulcerative colitis and Crohn's disease

## Cross-references
- CAS: 2911580-96-4
- PubChem: 522705668
